ABCB4 (Homo sapiens): relations recorded in Recon X
These relations were computed from reaction records, so a cited paper may support only one of the underlying steps.

ABCB4 catalyses a step that follows the step catalysed by ATP10A [PMID 7912658, 10856717, 11353404, 11826283]; CEPT1 [PMID 7912658, 10191259, 11826283]; CHPT1 [PMID 7912658, 11826283]; PTDSS1 [PMID 7912658, 11826283]; SELENOI [PMID 7912658, 11826283].
ABCB4 catalyses a step that precedes the step catalysed by LCAT [PMID 4335615, 4340992, 7912658, 9829992, 11435418, 11826283 and 3 more]; LRAT [PMID 1503811, 7912658, 11826283, 14596594, 15474300]; PLA2G10 [PMID 7912658, 8300559, 9188469, 9272153, 9886417, 10455175 and 4 more]; PLA2G12A [PMID 7912658, 8300559, 9188469, 9272153, 9886417, 10455175 and 4 more]; PLA2G1B [PMID 7912658, 8300559, 9188469, 9272153, 9886417, 10455175 and 4 more]; PLA2G2A [PMID 7912658, 8300559, 9188469, 9272153, 9417066, 9886417 and 5 more]; PLA2G2D [PMID 7912658, 8300559, 9188469, 9272153, 9886417, 10455175 and 4 more]; PLA2G2E [PMID 7912658, 8300559, 9188469, 9272153, 9886417, 10455175 and 4 more]; PLA2G2F [PMID 7912658, 8300559, 9188469, 9272153, 9886417, 10455175 and 4 more]; PLA2G5 [PMID 7912658, 8300559, 9188469, 9272153, 9886417, 10455175 and 4 more]; PLD2 [PMID 7912658, 9395408, 9582313, 11826283]; PTDSS1 [PMID 7912658, 11826283]; SGMS1 [PMID 7912658, 11826283, 14685263].
ABCB4 controls transport of the chemical 1,2-diacyl-sn-glycero-3-phosphocholine(1+) [PMID 7912658, 11826283].